A lipid-related gene of Homo sapiens (LIPID MAPS Proteome Database).

EC Number: 3.2.1.52
Summary: This gene encodes the alpha subunit of the lysosomal enzyme beta-hexosaminidase that, together with the cofactor GM2 activator protein, catalyzes the degradation of the ganglioside GM2, and other molecules containing terminal N-acetyl hexosamines. Beta-hexosaminidase is composed of two subunits, alpha and beta, which are encoded by separate genes. Both beta-hexosaminidase alpha and beta subunits are members of family 20 of glycosyl hydrolases. Mutations in the alpha or beta subunit genes lead to an accumulation of GM2 ganglioside in neurons and neurodegenerative disorders termed the GM2 gangliosidoses. Alpha subunit gene mutations lead to Tay-Sachs disease (GM2-gangliosidosis type I). [provided by RefSeq, Jul 2009]
Catalytic Activity: Hydrolysis of terminal non-reducing N-acetyl- D-hexosamine residues in N-acetyl-beta-D-hexosaminides.
Disease: GM2-gangliosidosis 1 (GM2G1) [MIM
Function: Responsible for the degradation of GM2 gangliosides, and a variety of other molecules containing terminal N-acetyl hexosamines, in the brain and other tissues. The form B is active against certain oligosaccharides. The form S has no measurable activity.
Ptm: N-linked glycan at Asn-115 consists of Man(3)-GlcNAc(2). {ECO
Similarity: Belongs to the glycosyl hydrolase 20 family.
Subcellular Location: Lysosome.
Subunit: There are 3 forms of beta-hexosaminidase: hexosaminidase A is a trimer composed of one subunit alpha, one subunit beta chain A and one subunit beta chain B; hexosaminidase B is a tetramer of two subunit beta chains A and two subunit beta chains B; hexosaminidase S is a homodimer of two alpha subunits. The two beta chains are derived from the cleavage of the beta subunit.
KEGG pathways: Lysosome
Reactome pathways: CS/DS degradation; Hyaluronan uptake and degradation; Keratan sulfate degradation
GO function: beta-N-acetylhexosaminidase activity (IEA); protein heterodimerization activity (IDA)
GO process: carbohydrate metabolic process (TAS); cell death (IEA); chondroitin sulfate catabolic process (TAS); chondroitin sulfate metabolic process (TAS); glycosaminoglycan metabolic process (TAS); glycosphingolipid metabolic process (TAS); hyaluronan catabolic process (TAS); hyaluronan metabolic process (TAS); keratan sulfate catabolic process (TAS); keratan sulfate metabolic process (TAS); small molecule metabolic process (TAS); sphingolipid metabolic process (TAS)
GO component: extracellular vesicular exosome (IDA); lysosomal lumen (TAS); membrane (IDA)
Domains: Beta-hexosaminidase, eukaryotic type, N-terminal; Beta_hexosaminidase_sua/sub; Chitobiase/beta-hexosaminidase domain 2-like; Glycoside hydrolase family 20, catalytic core; Glycoside hydrolase superfamily; Glycoside hydrolase, catalytic domain

Name of this entry: HEXA, hexosaminidase A (alpha polypeptide) (Homo sapiens).